Caption: Schematic representation of the pathogenesis of DR leading to a disruption of the redox homeostasis in the eye. Hyperglycemia triggers oxidative stress responses through multiple pathways, ultimately leading to DR. In this context, PKC inhibitors, NOX inhibitors, and antioxidant agents antagonize the effect of oxidative stress. AGE: advanced glycation end products; GlcNAc-6-P: N-acetylglucosamine 6-phosphate; GSH: glutathione; H2O2: hydrogen peroxide; PKC: protein kinase C; NADPH: nicotinamide adenine dinucleotide phosphate; NOX: nicotinamide adenine dinucleotide phosphate oxidase; O2•−: superoxide anion; MnSOD: manganese superoxide dismutase
Paper: Diabetic Retinopathy: New Treatment Approaches Targeting Redox and Immune Mechanisms. Qi Tang, et al. Antioxidants (Basel). 2024 May;13(5). PMC11117924, F2
Pathway figure: Pathogenesis of DR leading to a disruption of the redox homeostasis in the eye
